Equation: 2'-phospho-[ligated tRNA] + NAD(+) = mature tRNA + ADP-alpha-D-ribose 1'',2''-cyclic phosphate + nicotinamide
Left side:
- 2'-phospho-[ligated tRNA]: GENERIC:11106; reactive part 2'-phospho-nucleotide 5'-phosphate residue (CHEBI:85027)
- NAD(+) [NAD(1−)]: CHEBI:57540; formula C21H26N7O14P2, charge -1; SMILES NC(=O)c1ccc[n+]([C@@H]2O[C@H](COP(=O)([O-])OP(=O)([O-])OC[C@H]3O[C@@H](n4cnc5c(N)ncnc54)[C@H](O)[C@@H]3O)[C@@H](O)[C@H]2O)c1
Right side:
- mature tRNA: GENERIC:11107; reactive part nucleotide 5'-phosphate residue (CHEBI:82883)
- ADP-alpha-D-ribose 1'',2''-cyclic phosphate [ADP-α-D-ribose 1'',2''-cyclic phosphate(3−)]: CHEBI:76596; formula C15H19N5O16P3, charge -3; SMILES Nc1ncnc2c1ncn2[C@@H]1O[C@H](COP(=O)([O-])OP(=O)([O-])OC[C@H]2O[C@@H]3OP(=O)([O-])O[C@@H]3[C@@H]2O)[C@@H](O)[C@H]1O
- nicotinamide: CHEBI:17154; formula C6H6N2O, charge 0; SMILES NC(=O)c1cccnc1
Reaction SMILES (left to right): *O[C@H]1[C@@H](OP(=O)([O-])[O-])[C@H](*)O[C@@H]1COP(*)(=O)[O-].NC(=O)C1=CC=C[N+]([C@@H]2O[C@H](COP(=O)([O-])OP(=O)([O-])OC[C@H]3O[C@@H](N4C=NC5=C4N=CN=C5N)[C@H](O)[C@@H]3O)[C@@H](O)[C@H]2O)=C1>>*O[C@H]1[C@@H](O)[C@H](*)O[C@@H]1COP(*)(=O)[O-].NC1=C2N=CN([C@@H]3O[C@H](COP(=O)([O-])OP(=O)([O-])OC[C@H]4O[C@@H]5OP(=O)([O-])O[C@@H]5[C@@H]4O)[C@@H](O)[C@H]3O)C2=NC=N1.NC(=O)C1=CC=CN=C1
Status: approved, chemically balanced.

Enzymes curated in Swiss-Prot (6 proteins, 6 organisms):
- Mus musculus (Mouse): Trpt1 (Q8K3A2; experimental; PMID:9826666)
- Saccharomyces cerevisiae (strain ATCC 204508 / S288c) (Baker's yeast): TPT1 (Q12272; experimental; PMID:9148937)
- Bos taurus (Bovine): TRPT1 (Q3ZBM7)
- Danio rerio (Zebrafish) (Brachydanio rerio): trpt1 (Q5EAR5)
- Homo sapiens (Human): TRPT1 (Q86TN4)
- Schizosaccharomyces pombe (strain 972 / ATCC 24843) (Fission yeast): SPAC2C4.12c (O14045)

Literature: PMID:15611300, PMID:11705403, PMID:9915792, PMID:14504659

Enzyme classification: EC 2.7.1.160, 2'-phosphotransferase
Gene Ontology function: GO:0000215 tRNA 2'-phosphotransferase activity
Cross-references: MetaCyc 2.7.1.160-RXN
Rhea entry RHEA:23324.
